Inositol phosphate metabolism

ModelSEED model template for Gram-positive bacteria, version 7. Each reaction is followed by the functional roles that bring it into a model.

H2O + Inositol 1,3-bisphosphate => Phosphate + 2 H+ + Inositol 1-phosphate (rxn02388; conditional)
H2O + Inositol 1-phosphate => Phosphate + L-Inositol (rxn00881; conditional)
  requires: Inositol-1-monophosphatase (EC 3.1.3.25)
ATP + L-Inositol => ADP + H+ + Inositol 1-phosphate (rxn00878; conditional)
ATP + Inositol 3,4,5,6-tetrakisphosphate => ADP + Inositol 1,3,4,5,6-pentakisphosphate (rxn02490; conditional)
ADP + Phytate <=> ATP + Inositol 1,3,4,5,6-pentakisphosphate (rxn03519; conditional)
H2O + Phytate => Phosphate + H+ + Inositol 1,2,4,5,6-pentakisphosphate (rxn02417; conditional)
ATP + 5-Dehydro-2-deoxy-D-gluconate => ADP + H+ + DKHP (rxn03023; conditional)
  requires: 5-keto-2-deoxygluconokinase (EC 2.7.1.92)
DKHP <=> Glycerone-phosphate + 3-Oxopropanoate (rxn01176; conditional)
  requires: 5-keto-2-deoxy-D-gluconate-6 phosphate aldolase [form 2] (EC 4.1.2.29) OR 5-keto-2-deoxy-D-gluconate-6 phosphate aldolase (EC 4.1.2.29)
D-glucose-6-phosphate <=> Inositol 3-phosphate (rxn05072; conditional)
  requires: Inositol-1-phosphate synthase (EC 5.5.1.4)
H2O + Inositol 3-phosphate => Phosphate + L-Inositol (rxn00883; conditional)
  requires: Inositol-1-monophosphatase (EC 3.1.3.25)
NAD + L-Inositol <=> NADH + H+ + 2-Inosose (rxn00879; conditional)
  requires: Myo-inositol 2-dehydrogenase (EC 1.1.1.18) OR inositol 2-dehydrogenase (EC 1.1.1.18) OR Myo-inositol 2-dehydrogenase 1 (EC 1.1.1.18) OR Myo-inositol 2-dehydrogenase like (EC 1.1.1.18)
2-Inosose => H2O + DKDI (rxn02007; conditional)
  requires: Inosose dehydratase (EC 4.2.1.44)
ATP + 1-Phosphatidyl-1D-myo-inositol 5-phosphate => ADP + Phosphatidylinositol-4,5-bisphosphate (rxn06977; conditional)
H2O + Phosphatidylinositol-4,5-bisphosphate => Phosphate + H+ + Phosphatidylinositol 4-phosphate (rxn06682; conditional)
ATP + Phosphatidylinositol 4-phosphate => ADP + Phosphatidylinositol-4,5-bisphosphate (rxn06389; conditional)
ATP + Phosphatidylinositol-4,5-bisphosphate => ADP + Phosphatidylinositol-3,4,5-trisphosphate (rxn06721; conditional)
H2O + Phosphatidylinositol-3,4,5-trisphosphate => Phosphate + H+ + Phosphatidylinositol-4,5-bisphosphate (rxn06716; conditional)
5-Deoxy glucuronic acid <=> DKH (rxn12146; conditional)
  requires: 5-deoxy-glucuronate isomerase (EC 5.3.1.-) OR 5-deoxy-glucuronate isomerase (EC 5.3.1.30)
H2O + DKDI => H+ + 5-Deoxy glucuronic acid (rxn12147; conditional)
  requires: Epi-inositol hydrolase (EC 3.7.1.-)
H2O + Inositol 4-phosphate => Phosphate + L-Inositol (rxn00882; conditional)
  requires: Inositol-1-monophosphatase (EC 3.1.3.25)
S-Adenosyl-L-methionine + L-Inositol <=> S-Adenosyl-homocysteine + H+ + 1-O-Methyl-myo-inositol (rxn00884; conditional)
S-Adenosyl-L-methionine + L-Inositol <=> S-Adenosyl-homocysteine + H+ + 3-O-Methyl-myo-inositol (rxn00885; conditional)
H2O + Phytate => Phosphate + H+ + Inositol 1,2,3,5,6-pentakisphosphate (rxn02418; conditional)
H2O + Inositol 1,4-bisphosphate => Phosphate + 2 H+ + Inositol 4-phosphate (rxn02434; conditional)
H2O + Ins(1,4,5)P3 => Phosphate + H+ + Inositol 1,4-bisphosphate (rxn02435; conditional)
H2O + Inositol 1,3,4-trisphosphate => Phosphate + H+ + Inositol 3,4-bisphosphate (rxn02455; conditional)
H2O + Inositol 3,4-bisphosphate => Phosphate + 2 H+ + Inositol 3-phosphate (rxn03035; conditional)
ATP + Inositol 1,3,4-trisphosphate => ADP + Inositol 1,3,4,5-tetrakisphosphate (rxn02456; conditional)
H2O + Inositol 1,3,4,5-tetrakisphosphate => Phosphate + H+ + Inositol 1,3,4-trisphosphate (rxn02458; conditional)
ATP + Inositol 1,3,4-trisphosphate => ADP + Inositol 1,3,4,6-tetrakisphosphate (rxn02457; conditional)
ATP + Inositol 1,3,4,6-tetrakisphosphate => ADP + Inositol 1,3,4,5,6-pentakisphosphate (rxn02489; conditional)
ATP + Inositol 1,4,5,6-tetrakisphosphate => ADP + Inositol 1,3,4,5,6-pentakisphosphate (rxn04041; conditional)
ATP + Ins(1,4,5)P3 => ADP + Inositol 1,3,4,5-tetrakisphosphate (rxn02460; conditional)
H2O + Inositol 1,3,4,5-tetrakisphosphate => Phosphate + H+ + Ins(1,4,5)P3 (rxn02461; conditional)
ATP + Ins(1,4,5)P3 => ADP + Inositol 1,4,5,6-tetrakisphosphate (rxn04040; conditional)
ATP + 1-Phosphatidyl-myo-inositol => ADP + Phosphatidylinositol 4-phosphate (rxn06365; conditional)
ATP + Phosphatidylinositol 4-phosphate => ADP + 1-Phosphatidyl-1D-myo-inositol 3,4-bisphosphate (rxn06972; conditional)
H2O + 1-Phosphatidyl-1D-myo-inositol 3,4-bisphosphate => Phosphate + H+ + 1-Phosphatidyl-1D-myo-inositol 3-phosphate (rxn07230; conditional)
H2O + 1-Phosphatidyl-1D-myo-inositol 3-phosphate => Phosphate + H+ + 1-Phosphatidyl-myo-inositol (rxn06367; conditional)
ATP + 1-Phosphatidyl-myo-inositol => ADP + 1-Phosphatidyl-1D-myo-inositol 3-phosphate (rxn06366; conditional)
ATP + 1-Phosphatidyl-1D-myo-inositol 3-phosphate => ADP + 1-Phosphatidyl-1D-myo-inositol 3,5-bisphosphate (rxn06976; conditional)
2 ATP + 1-Phosphatidyl-1D-myo-inositol 3-phosphate => 2 ADP + Phosphatidylinositol-3,4,5-trisphosphate (rxn11999; gapfilling)